# Itramin tosilate (INN)
KEGG drug D07157
Also called: Itramin tosylate

Properties:
  Formula: C7H8O3S. C2H6N2O3
  Exact mass: 278.0573
  Mol weight: 278.28

Efficacy:
  Vasodilator

Classification:
  Anatomical Therapeutic Chemical (ATC) classification > C CARDIOVASCULAR SYSTEM > C01 CARDIAC THERAPY > C01D VASODILATORS USED IN CARDIAC DISEASES > C01DX Other vasodilators used in cardiac diseases > C01DX01 Itramin tosilate

Comment:
  ATC code: C01DX01

Cross-references:
  CAS: 13445-63-1
  PubChem: 51091496
  ChEBI: 136001
  LigandBox: D07157
  J-GLOBAL: J244.774F
